# CscR regulon

Organism: Bifidobacterium longum subsp. infantis ATCC 15697
Source: RegPrecise 3
Regulator type: Transcription factor
Size: 2 genes in 1 operons
Method: comparative genomics reconstruction; positions are relative to the first gene's start codon

Regulated operons:
- cscB-cscA. Sites: GACGTCAATCGATTGACGTA at -134 (score 7.1); GACGTAAATCGATTGACGTC at -120 (score 6.8). Genes: cscB (Blon_0788): Sucrose permease, major facilitator superfamily; cscA (Blon_0787): Sucrase (EC 3.2.1.26).

Biological process: Sucrose utilization
Effector: Sucrose
Regulator family: LacI
Regulator locus tag: Blon_0789
Regulog: CscR - Bifidobacteria
